Curated chemical-gene interactions, Comparative Toxicogenomics Database
Organism: Bos taurus

Interactions in context:
- CYP11A1 protein results in increased hydroxylation of the compound (PMID 19000766)
- [CYP11A1 protein results in increased hydroxylation of alfacalcidol] which results in increased chemical synthesis of the compound (PMID 19000766)

Compound: 1alpha,20-dihydroxyvitamin D3 (MeSH C539020)
